MNXR206061: reaction in the MetaNetX namespace

Reaction: D-mannopyranuronic acid [side 1] + H(+) [side 2] + ADP [side 2] + phosphate [side 2] = D-mannopyranuronic acid [side 2] + ATP [side 2] + H2O [side 2]
Mass and charge balanced. Transport between compartments.

The same reaction in each source database:
- VMH MANNURabcpp: Water [cytosol] + ATP [cytosol] + D-Mannuronic acid [cytosol] => h [cytosol] + ADP [cytosol] + hydrogenphosphate [cytosol] + D-Mannuronic acid [periplasm]
